Fatty acid biosynthesis           (tridecanoic acid; c13:0) in Acinetobacter baumannii AYE
Subsystem of iCN718, a genome-scale metabolic model of Acinetobacter baumannii AYE. It holds 1 reaction and 8 genes.

reaction | equation | compartment | EC | gene rule | PMID
TRIACP | 5 Malonyl-[acyl-carrier protein] + 10 Nicotinamide adenine dinucleotide phosphate - reduced + Propanoyl-ACP → 5 Acyl carrier protein + 5 CO2 + 10 Nicotinamide adenine dinucleotide phosphate + Tridecanoyl-ACP | cytosol | - | ABAYE_RS07935 or ABAYE_RS08850 or ABAYE_RS11380 or (ABAYE_RS14915 and ABAYE_RS16180 and ABAYE_RS14690 and ABAYE_RS12850 and ABAYE_RS08270) | -

Genes: ABAYE_RS07935, ABAYE_RS08850, ABAYE_RS11380, ABAYE_RS14915, ABAYE_RS16180, ABAYE_RS14690, ABAYE_RS12850, ABAYE_RS08270